decreased, Fertility leads to Decrease of egg production and cummulative fecundity
Key event relationship 2387, AOP-Wiki
Upstream event: decreased, Fertility
Downstream event: Decrease of egg production and cummulative fecundity

Part of:
- Deposition of ionizing energy leads to population decline via impaired meiosis (AOP 396)